Subunit: RAP1B
Organism: Homo sapiens

Complexes listed under this subunit:
1. RAP1GAP x3, RAP1B [PDB; PDB:3brw]
2. RAP1B x2, RASIP1 x2 [PDB; PDB:5kho]
3. RAP1B x8, RASGRP2 x8 [PDB; PDB:6axf]
4. RAP1B x2, SHANK3 x2 [PDB; PDB:7c7j, PDB:7c7i]
5. KRIT1-HEG1-RAP1B complex: KRIT1, RAP1B, HEG1 [CORUM, PDB; PMID 23814056; PDB:4hdq]
6. KRIT1, RAP1B [PDB; PDB:8t7v, PDB:6uzk, PDB:8su8, PDB:8t09, PDB:4dxa, PDB:6oq3, PDB:6oq4, PDB:4hdo]